Organism: Homo sapiens
Source: DisGeNet, disease

Members (6):
ALOX12, FGFR2, IL1A, IL1B, IL1R1, IL6

Category: Chemical Burns